lipopolysaccharide, E. coli O26-B6 (part 2 of 2)
Mus musculus, Comparative Toxicogenomics Database, MeSH C433788

- schizandrol B inhibits the reaction [lipopolysaccharide, E. coli O26-B6 results in increased expression of PTGS2 mRNA] (PMID 24211520)
- schizandrol B inhibits the reaction [lipopolysaccharide, E. coli O26-B6 results in increased expression of PTGS2 protein] (PMID 24211520)
- bazedoxifene inhibits the reaction [lipopolysaccharide, E. coli O26-B6 affects the localization of RELA protein] (PMID 19533603)
- bazedoxifene inhibits the reaction [lipopolysaccharide, E. coli O26-B6 results in increased activity of RELA protein] (PMID 19533603)
- eupatilin inhibits the reaction [lipopolysaccharide, E. coli O26-B6 affects the localization of RELA protein] (PMID 21565208)
- lipopolysaccharide, E. coli O26-B6 results in increased phosphorylation of and affects the localization of RELA protein (PMID 36219321)
- Mercuric Chloride inhibits the reaction [lipopolysaccharide, E. coli O26-B6 affects the localization of RELA protein] (PMID 12175822)
- neurostatin inhibits the reaction [lipopolysaccharide, E. coli O26-B6 affects the localization of RELA protein] (PMID 31202640)
- nuciferine inhibits the reaction [lipopolysaccharide, E. coli O26-B6 results in increased phosphorylation of and affects the localization of RELA protein] (PMID 36219321)
- Ospemifene inhibits the reaction [lipopolysaccharide, E. coli O26-B6 affects the localization of RELA protein] (PMID 19533603)
- Ospemifene inhibits the reaction [lipopolysaccharide, E. coli O26-B6 results in increased activity of RELA protein] (PMID 19533603)
- paeonol inhibits the reaction [lipopolysaccharide, E. coli O26-B6 affects the localization of RELA protein] (PMID 22542583)
- paeonol inhibits the reaction [lipopolysaccharide, E. coli O26-B6 results in increased expression of RELA protein] (PMID 22542583)
- pyrrolidine dithiocarbamic acid inhibits the reaction [lipopolysaccharide, E. coli O26-B6 results in increased phosphorylation of and affects the localization of RELA protein] (PMID 36219321)
- Progesterone promotes the reaction [lipopolysaccharide, E. coli O26-B6 results in increased expression of SOCS1 mRNA] (PMID 22546503)
- schizandrol B inhibits the reaction [lipopolysaccharide, E. coli O26-B6 results in increased expression of TLR4 protein] (PMID 24211520)
- TLR4 protein promotes the reaction [lipopolysaccharide, E. coli O26-B6 results in increased abundance of Reactive Oxygen Species] (PMID 19735705)
- TLR4 protein results in increased susceptibility to lipopolysaccharide, E. coli O26-B6 (PMID 19735705)
- 3-(4-methylphenylsulfonyl)-2-propenenitrile inhibits the reaction [lipopolysaccharide, E. coli O26-B6 results in increased secretion of TNF protein] (PMID 22942241)
- 3-(4-methylphenylsulfonyl)-2-propenenitrile promotes the reaction [lipopolysaccharide, E. coli O26-B6 results in increased expression of TNF mRNA] (PMID 22942241)
- cyclo(Trp-Asp-Pro-Val-Leu) inhibits the reaction [lipopolysaccharide, E. coli O26-B6 results in increased expression of TNF mRNA] (PMID 25230003)
- eriodictyol inhibits the reaction [lipopolysaccharide, E. coli O26-B6 results in increased expression of TNF protein] (PMID 11123379)
- eupatilin inhibits the reaction [lipopolysaccharide, E. coli O26-B6 results in increased expression of TNF mRNA] (PMID 21565208)
- Genistein inhibits the reaction [lipopolysaccharide, E. coli O26-B6 results in increased expression of TNF protein] (PMID 11123379)
- hesperetin inhibits the reaction [lipopolysaccharide, E. coli O26-B6 results in increased expression of TNF protein] (PMID 11123379)
- luteolin-7-glucoside inhibits the reaction [lipopolysaccharide, E. coli O26-B6 results in increased expression of TNF protein] (PMID 11123379)
- Luteolin inhibits the reaction [lipopolysaccharide, E. coli O26-B6 results in increased expression of TNF protein] (PMID 11123379)
- Mercuric Chloride promotes the reaction [lipopolysaccharide, E. coli O26-B6 results in increased expression of TNF mRNA] (PMID 12175822)
- nuciferine inhibits the reaction [lipopolysaccharide, E. coli O26-B6 results in increased secretion of TNF protein] (PMID 36219321)
- paeonol inhibits the reaction [lipopolysaccharide, E. coli O26-B6 results in increased expression of TNF mRNA] (PMID 22542583)
- paeonol inhibits the reaction [lipopolysaccharide, E. coli O26-B6 results in increased expression of TNF protein] (PMID 22542583)
- paeonol inhibits the reaction [lipopolysaccharide, E. coli O26-B6 results in increased secretion of TNF protein] (PMID 22542583)
- pyrrolidine dithiocarbamic acid inhibits the reaction [lipopolysaccharide, E. coli O26-B6 results in increased expression of TNF mRNA] (PMID 21565208)
- Quercetin inhibits the reaction [lipopolysaccharide, E. coli O26-B6 results in increased expression of TNF protein] (PMID 11123379)
- schizandrol B inhibits the reaction [lipopolysaccharide, E. coli O26-B6 results in increased expression of TNF mRNA] (PMID 24211520)
- schizandrol B inhibits the reaction [lipopolysaccharide, E. coli O26-B6 results in increased expression of TNF protein] (PMID 24211520)
- Testosterone Propionate promotes the reaction [lipopolysaccharide, E. coli O26-B6 results in increased expression of TNF mRNA] (PMID 21745355)

Effects on cell and tissue processes:
- FOXO3 protein affects the reaction [lipopolysaccharide, E. coli O26-B6 results in increased apoptotic process], in Peritoneum, Macrophages, Cells, Cultured (PMID 26470730)
- lipopolysaccharide, E. coli O26-B6 results in increased apoptotic process, in Peritoneum, Macrophages, Cells, Cultured (PMID 26470730)
- lipopolysaccharide, E. coli O26-B6 affects behavioral response to ethanol (PMID 31870920)
- [lipopolysaccharide, E. coli O26-B6 affects drinking behavior] which affects behavioral response to ethanol (PMID 31870920)
- lipopolysaccharide, E. coli O26-B6 results in increased cellular metabolic process, in RAW 264.7 Cells, Macrophages (PMID 36219321)
- nuciferine inhibits the reaction [lipopolysaccharide, E. coli O26-B6 results in increased cellular metabolic process], in RAW 264.7 Cells, Macrophages (PMID 36219321)
- lipopolysaccharide, E. coli O26-B6 affects drinking behavior (PMID 31870920)
- CNR2 protein affects the reaction [lipopolysaccharide, E. coli O26-B6 results in increased heterotypic cell-cell adhesion], in Iris, Microvessels (PMID 30232034)
- HU 308 affects the reaction [CNR2 protein affects the reaction [lipopolysaccharide, E. coli O26-B6 results in increased heterotypic cell-cell adhesion]], in Iris, Microvessels (PMID 30232034)
- HU 308 inhibits the reaction [lipopolysaccharide, E. coli O26-B6 results in increased heterotypic cell-cell adhesion], in Iris, Microvessels (PMID 30232034)
- lipopolysaccharide, E. coli O26-B6 results in increased heterotypic cell-cell adhesion, in Iris, Microvessels (PMID 30232034)
- lipopolysaccharide, E. coli O26-B6 results in increased inflammatory response, in Blood, Leukocytes, Mononuclear (PMID 22465845)
- lipopolysaccharide, E. coli O26-B6 results in increased inflammatory response, in Lung, Leukocytes, Mononuclear (PMID 22465845)
- [lipopolysaccharide, E. coli O26-B6 results in increased inflammatory response] which results in increased monocyte homeostasis, in Lung, Leukocytes, Mononuclear (PMID 22465845)
- [lipopolysaccharide, E. coli O26-B6 results in increased inflammatory response] which results in increased mononuclear cell migration, in Blood, Leukocytes, Mononuclear (PMID 22465845)
- CNR2 protein affects the reaction [lipopolysaccharide, E. coli O26-B6 results in increased leukocyte adhesion to vascular endothelial cell], in Iris, Microvessels (PMID 30232034)
- HU 308 affects the reaction [CNR2 protein affects the reaction [lipopolysaccharide, E. coli O26-B6 results in increased leukocyte adhesion to vascular endothelial cell]], in Iris, Microvessels (PMID 30232034)
- HU 308 inhibits the reaction [lipopolysaccharide, E. coli O26-B6 results in increased leukocyte adhesion to vascular endothelial cell], in Iris, Microvessels (PMID 30232034)
- lipopolysaccharide, E. coli O26-B6 results in increased leukocyte adhesion to vascular endothelial cell, in Iris, Microvessels (PMID 30232034)
- CNR2 protein affects the reaction [[lipopolysaccharide, E. coli O26-B6 affects lipid metabolic process] which results in increased abundance of Arachidonic Acid], in Eye (PMID 30232034)
- CNR2 protein affects the reaction [[lipopolysaccharide, E. coli O26-B6 affects lipid metabolic process] which results in increased abundance of Dinoprost], in Eye (PMID 30232034)
- CNR2 protein affects the reaction [[lipopolysaccharide, E. coli O26-B6 affects lipid metabolic process] which results in increased abundance of Dinoprostone], in Eye (PMID 30232034)
- [HU 308 co-treated with lipopolysaccharide, E. coli O26-B6] affects lipid metabolic process, in Eye (PMID 30232034)
- [[HU 308 co-treated with lipopolysaccharide, E. coli O26-B6] affects lipid metabolic process] which results in decreased abundance of N-arachidonylglycine, in Eye (PMID 30232034)
- [[HU 308 co-treated with lipopolysaccharide, E. coli O26-B6] affects lipid metabolic process] which results in increased abundance of 2-linoleoylglycerol analog, in Eye (PMID 30232034)
- [[HU 308 co-treated with lipopolysaccharide, E. coli O26-B6] affects lipid metabolic process] which results in increased abundance of 2-oleoylglycerol analog, in Eye (PMID 30232034)
- [[HU 308 co-treated with lipopolysaccharide, E. coli O26-B6] affects lipid metabolic process] which results in increased abundance of glyceryl 2-arachidonate, in Eye (PMID 30232034)
- [[HU 308 co-treated with lipopolysaccharide, E. coli O26-B6] affects lipid metabolic process] which results in increased abundance of glyceryl 2-arachidonate analog, in Eye (PMID 30232034)
- HU 308 inhibits the reaction [[lipopolysaccharide, E. coli O26-B6 affects lipid metabolic process] which results in increased abundance of Dinoprost], in Eye (PMID 30232034)
- HU 308 inhibits the reaction [[lipopolysaccharide, E. coli O26-B6 affects lipid metabolic process] which results in increased abundance of Dinoprostone], in Eye (PMID 30232034)
- lipopolysaccharide, E. coli O26-B6 affects lipid metabolic process, in Eye (PMID 30232034)
- [lipopolysaccharide, E. coli O26-B6 affects lipid metabolic process] which results in increased abundance of Arachidonic Acid, in Eye (PMID 30232034)
- [lipopolysaccharide, E. coli O26-B6 affects lipid metabolic process] which results in increased abundance of Dinoprost, in Eye (PMID 30232034)
- [lipopolysaccharide, E. coli O26-B6 affects lipid metabolic process] which results in increased abundance of Dinoprostone, in Eye (PMID 30232034)
- [lipopolysaccharide, E. coli O26-B6 affects lipid metabolic process] which results in increased abundance of Linoleic Acid, in Eye (PMID 30232034)
- hydroquinone inhibits the reaction [lipopolysaccharide, E. coli O26-B6 results in increased macrophage migration], in Lung, Macrophages (PMID 22465845)
- lipopolysaccharide, E. coli O26-B6 results in increased macrophage migration, in Lung, Macrophages (PMID 22465845)
- [[lipopolysaccharide, E. coli O26-B6 co-treated with IFNG protein] results in increased susceptibility to 1-Methyl-4-phenylpyridinium] which results in increased negative regulation of ATP biosynthetic process, in Microglia, Cells, Cultured (PMID 30686998)
- [[lipopolysaccharide, E. coli O26-B6 co-treated with IFNG protein] results in increased susceptibility to Rotenone] which results in increased negative regulation of ATP biosynthetic process, in Microglia, Cells, Cultured (PMID 30686998)
- [Rotenone results in increased susceptibility to [lipopolysaccharide, E. coli O26-B6 co-treated with IFNG protein]] which results in increased negative regulation of ATP biosynthetic process, in Neuroglia, Cells, Cultured (PMID 30686998)
- 1-Methyl-4-phenylpyridinium promotes the reaction [[lipopolysaccharide, E. coli O26-B6 co-treated with IFNG protein] results in increased negative regulation of cell population proliferation], in Neuroglia, Cells, Cultured (PMID 30686998)
- [lipopolysaccharide, E. coli O26-B6 co-treated with IFNG protein] promotes the reaction [1-Methyl-4-phenylpyridinium results in increased negative regulation of cell population proliferation], in Neuroglia, Cells, Cultured (PMID 30686998)
- [lipopolysaccharide, E. coli O26-B6 co-treated with IFNG protein] promotes the reaction [Rotenone results in increased negative regulation of cell population proliferation], in Neuroglia, Cells, Cultured (PMID 30686998)
- [lipopolysaccharide, E. coli O26-B6 co-treated with IFNG protein] results in increased negative regulation of cell population proliferation, in Neuroglia, Cells, Cultured (PMID 30686998)
- [[lipopolysaccharide, E. coli O26-B6 co-treated with IFNG protein] results in increased susceptibility to 1-Methyl-4-phenylpyridinium] which results in increased negative regulation of microglial cell activation, in Microglia, Cells, Cultured (PMID 30686998)
- [[lipopolysaccharide, E. coli O26-B6 co-treated with IFNG protein] results in increased susceptibility to Rotenone] which results in increased negative regulation of microglial cell activation, in Microglia, Cells, Cultured (PMID 30686998)
- [lipopolysaccharide, E. coli O26-B6 co-treated with IFNG protein] promotes the reaction [1-Methyl-4-phenylpyridinium results in increased negative regulation of phagocytosis], in Microglia, Cells, Cultured (PMID 30686998)
- [lipopolysaccharide, E. coli O26-B6 co-treated with IFNG protein] promotes the reaction [Rotenone results in increased negative regulation of phagocytosis], in Microglia, Cells, Cultured (PMID 30686998)
- CNR2 protein affects the reaction [HU 308 inhibits the reaction [lipopolysaccharide, E. coli O26-B6 results in increased neutrophil migration]], in Iris (PMID 30232034)
- CNR2 protein affects the reaction [HU 308 inhibits the reaction [lipopolysaccharide, E. coli O26-B6 results in increased neutrophil migration]], in Cornea (PMID 30232034)
- CNR2 protein affects the reaction [HU 308 inhibits the reaction [lipopolysaccharide, E. coli O26-B6 results in increased neutrophil migration]], in Ciliary Body (PMID 30232034)
- HU 308 inhibits the reaction [lipopolysaccharide, E. coli O26-B6 results in increased neutrophil migration], in Iris (PMID 30232034)
- HU 308 inhibits the reaction [lipopolysaccharide, E. coli O26-B6 results in increased neutrophil migration], in Cornea (PMID 30232034)
- HU 308 inhibits the reaction [lipopolysaccharide, E. coli O26-B6 results in increased neutrophil migration], in Ciliary Body (PMID 30232034)
- lipopolysaccharide, E. coli O26-B6 results in increased neutrophil migration, in Iris (PMID 30232034)
- lipopolysaccharide, E. coli O26-B6 results in increased neutrophil migration, in Cornea (PMID 30232034)
- lipopolysaccharide, E. coli O26-B6 results in increased neutrophil migration, in Ciliary Body (PMID 30232034)
- lipopolysaccharide, E. coli O26-B6 results in increased nitric oxide metabolic process, in RAW 264.7 Cells, Macrophages (PMID 36219321)
- [lipopolysaccharide, E. coli O26-B6 results in increased nitric oxide metabolic process] which results in increased abundance of Nitric Oxide, in RAW 264.7 Cells, Macrophages (PMID 36219321)
- nuciferine inhibits the reaction [[lipopolysaccharide, E. coli O26-B6 results in increased nitric oxide metabolic process] which results in increased abundance of Nitric Oxide], in RAW 264.7 Cells, Macrophages (PMID 36219321)
- lipopolysaccharide, E. coli O26-B6 results in increased nitric oxide production involved in inflammatory response, in Microglia, Cell Line (PMID 24211520)
- schizandrol B inhibits the reaction [lipopolysaccharide, E. coli O26-B6 results in increased nitric oxide production involved in inflammatory response], in Microglia, Cell Line (PMID 24211520)
- 1-Methyl-4-phenylpyridinium inhibits the reaction [[lipopolysaccharide, E. coli O26-B6 co-treated with IFNG protein] results in increased positive regulation of ATP biosynthetic process], in Neuroglia, Cells, Cultured (PMID 30686998)
- [lipopolysaccharide, E. coli O26-B6 co-treated with IFNG protein] results in increased positive regulation of ATP biosynthetic process, in Neuroglia, Cells, Cultured (PMID 30686998)
- [lipopolysaccharide, E. coli O26-B6 co-treated with IFNG protein] promotes the reaction [1-Methyl-4-phenylpyridinium results in increased positive regulation of cell death], in Neuroglia, Cells, Cultured (PMID 30686998)
- [lipopolysaccharide, E. coli O26-B6 co-treated with IFNG protein] promotes the reaction [Rotenone results in increased positive regulation of cell death], in Neuroglia, Cells, Cultured (PMID 30686998)
- lipopolysaccharide, E. coli O26-B6 affects positive regulation of I-kappaB kinase/NF-kappaB signaling, in Microglia, Cell Line (PMID 24211520)
- schizandrol B inhibits the reaction [lipopolysaccharide, E. coli O26-B6 affects positive regulation of I-kappaB kinase/NF-kappaB signaling], in Microglia, Cell Line (PMID 24211520)
- 1-Methyl-4-phenylpyridinium inhibits the reaction [[lipopolysaccharide, E. coli O26-B6 co-treated with IFNG protein] results in increased positive regulation of inflammatory response], in Neuroglia, Cells, Cultured (PMID 30686998)
- lipopolysaccharide, E. coli O26-B6 affects positive regulation of inflammatory response, in Microglia, Cell Line (PMID 24211520)
- [lipopolysaccharide, E. coli O26-B6 co-treated with IFNG protein] results in increased positive regulation of inflammatory response, in Neuroglia, Cells, Cultured (PMID 30686998)
- Rotenone inhibits the reaction [[lipopolysaccharide, E. coli O26-B6 co-treated with IFNG protein] results in increased positive regulation of inflammatory response], in Neuroglia, Cells, Cultured (PMID 30686998)
- schizandrol B inhibits the reaction [lipopolysaccharide, E. coli O26-B6 affects positive regulation of inflammatory response], in Microglia, Cell Line (PMID 24211520)
- lipopolysaccharide, E. coli O26-B6 affects positive regulation of interleukin-1 beta production, in Microglia, Cell Line (PMID 24211520)
- schizandrol B inhibits the reaction [lipopolysaccharide, E. coli O26-B6 affects positive regulation of interleukin-1 beta production], in Microglia, Cell Line (PMID 24211520)
- lipopolysaccharide, E. coli O26-B6 affects positive regulation of interleukin-6 production, in Microglia, Cell Line (PMID 24211520)
- schizandrol B inhibits the reaction [lipopolysaccharide, E. coli O26-B6 affects positive regulation of interleukin-6 production], in Microglia, Cell Line (PMID 24211520)
- lipopolysaccharide, E. coli O26-B6 affects positive regulation of MAPK cascade, in Microglia, Cell Line (PMID 24211520)
- schizandrol B inhibits the reaction [lipopolysaccharide, E. coli O26-B6 affects positive regulation of MAPK cascade], in Microglia, Cell Line (PMID 24211520)
- 2-chloro-5-nitrobenzanilide inhibits the reaction [Cannabidiol inhibits the reaction [lipopolysaccharide, E. coli O26-B6 results in increased positive regulation of microglial cell activation]], in Microglia, Cells, Cultured (PMID 30217539)
- Cannabidiol inhibits the reaction [lipopolysaccharide, E. coli O26-B6 results in increased positive regulation of microglial cell activation], in Microglia, Cells, Cultured (PMID 30217539)
- lipopolysaccharide, E. coli O26-B6 results in increased positive regulation of microglial cell activation, in Microglia, Cells, Cultured (PMID 30217539)
- 1-Methyl-4-phenylpyridinium inhibits the reaction [[lipopolysaccharide, E. coli O26-B6 co-treated with IFNG protein] results in increased positive regulation of nitric oxide biosynthetic process], in Neuroglia, Cells, Cultured (PMID 30686998)
- [lipopolysaccharide, E. coli O26-B6 co-treated with IFNG protein] results in increased positive regulation of nitric oxide biosynthetic process, in Neuroglia, Cells, Cultured (PMID 30686998)
- Rotenone inhibits the reaction [[lipopolysaccharide, E. coli O26-B6 co-treated with IFNG protein] results in increased positive regulation of nitric oxide biosynthetic process], in Neuroglia, Cells, Cultured (PMID 30686998)
- 2-chloro-5-nitrobenzanilide inhibits the reaction [Cannabidiol inhibits the reaction [lipopolysaccharide, E. coli O26-B6 results in increased positive regulation of protein localization to nucleus]], in Microglia, Cells, Cultured (PMID 30217539)
- 2-chloro-5-nitrobenzanilide inhibits the reaction [Cannabidiol inhibits the reaction [[lipopolysaccharide, E. coli O26-B6 results in increased positive regulation of protein localization to nucleus] which affects the localization of RELA protein]], in Microglia, Cells, Cultured (PMID 30217539)
- Cannabidiol inhibits the reaction [lipopolysaccharide, E. coli O26-B6 results in increased positive regulation of protein localization to nucleus], in Microglia, Cells, Cultured (PMID 30217539)
- Cannabidiol inhibits the reaction [[lipopolysaccharide, E. coli O26-B6 results in increased positive regulation of protein localization to nucleus] which affects the localization of RELA protein], in Microglia, Cells, Cultured (PMID 30217539)
- lipopolysaccharide, E. coli O26-B6 results in increased positive regulation of protein localization to nucleus, in Microglia, Cells, Cultured (PMID 30217539)
- [lipopolysaccharide, E. coli O26-B6 results in increased positive regulation of protein localization to nucleus] which affects the localization of RELA protein, in Microglia, Cells, Cultured (PMID 30217539)
- 2-chloro-5-nitrobenzanilide inhibits the reaction [Cannabidiol inhibits the reaction [lipopolysaccharide, E. coli O26-B6 results in increased positive regulation of reactive oxygen species biosynthetic process]], in Microglia, Cells, Cultured (PMID 30217539)
- Cannabidiol inhibits the reaction [lipopolysaccharide, E. coli O26-B6 results in increased positive regulation of reactive oxygen species biosynthetic process], in Microglia, Cells, Cultured (PMID 30217539)
- lipopolysaccharide, E. coli O26-B6 results in increased positive regulation of reactive oxygen species biosynthetic process, in Microglia, Cells, Cultured (PMID 30217539)
- lipopolysaccharide, E. coli O26-B6 affects positive regulation of tumor necrosis factor production, in Microglia, Cell Line (PMID 24211520)
- schizandrol B inhibits the reaction [lipopolysaccharide, E. coli O26-B6 affects positive regulation of tumor necrosis factor production], in Microglia, Cell Line (PMID 24211520)
- lipopolysaccharide, E. coli O26-B6 affects prostaglandin metabolic process, in RAW 264.7 Cells, Macrophages (PMID 36219321)
- [lipopolysaccharide, E. coli O26-B6 affects prostaglandin metabolic process] which results in increased abundance of Dinoprostone, in RAW 264.7 Cells, Macrophages (PMID 36219321)
- nuciferine inhibits the reaction [[lipopolysaccharide, E. coli O26-B6 affects prostaglandin metabolic process] which results in increased abundance of Dinoprostone], in RAW 264.7 Cells, Macrophages (PMID 36219321)
- lipopolysaccharide, E. coli O26-B6 results in increased prostaglandin production involved in inflammatory response, in Microglia, Cell Line (PMID 24211520)
- schizandrol B inhibits the reaction [lipopolysaccharide, E. coli O26-B6 results in increased prostaglandin production involved in inflammatory response], in Microglia, Cell Line (PMID 24211520)
- lipopolysaccharide, E. coli O26-B6 affects protein import into nucleus, in Microglia, Cell Line (PMID 31202640)
- lipopolysaccharide, E. coli O26-B6 affects protein import into nucleus, in RAW 264.7 Cells, Macrophages (PMID 36219321)
- [lipopolysaccharide, E. coli O26-B6 affects protein import into nucleus] which results in increased import of ATF2 protein, in RAW 264.7 Cells, Macrophages (PMID 36219321)
- [lipopolysaccharide, E. coli O26-B6 affects protein import into nucleus] which results in increased import of RELA protein, in RAW 264.7 Cells, Macrophages (PMID 36219321)
- [lipopolysaccharide, E. coli O26-B6 affects protein import into nucleus] which results in increased transport of RELA protein, in Microglia, Cell Line (PMID 31202640)
- neurostatin inhibits the reaction [[lipopolysaccharide, E. coli O26-B6 affects protein import into nucleus] which results in increased transport of RELA protein], in Microglia, Cell Line (PMID 31202640)
- nuciferine inhibits the reaction [[lipopolysaccharide, E. coli O26-B6 affects protein import into nucleus] which results in increased import of ATF2 protein], in RAW 264.7 Cells, Macrophages (PMID 36219321)
- nuciferine inhibits the reaction [[lipopolysaccharide, E. coli O26-B6 affects protein import into nucleus] which results in increased import of RELA protein], in RAW 264.7 Cells, Macrophages (PMID 36219321)
- pyrrolidine dithiocarbamic acid inhibits the reaction [[lipopolysaccharide, E. coli O26-B6 affects protein import into nucleus] which results in increased import of RELA protein], in RAW 264.7 Cells, Macrophages (PMID 36219321)
- SB 203580 inhibits the reaction [[lipopolysaccharide, E. coli O26-B6 affects protein import into nucleus] which results in increased import of ATF2 protein], in RAW 264.7 Cells, Macrophages (PMID 36219321)
- lipopolysaccharide, E. coli O26-B6 affects regulation of reactive oxygen species metabolic process, in Microglia, Cell Line (PMID 24211520)
- schizandrol B inhibits the reaction [lipopolysaccharide, E. coli O26-B6 affects regulation of reactive oxygen species metabolic process], in Microglia, Cell Line (PMID 24211520)
